LldR - Shewanellaceae
Shewanellaceae, RegPrecise 3

Biological process: Lactate utilization
Effector: L-lactate
Regulator family: LysR
Regulator type: Transcription factor
Regulation mode: activator (repressor)
Genomes: Shewanella sp MR-4 (3 genes); Shewanella sp MR-7 (3 genes); Shewanella sp ANA-3 (3 genes); Shewanella oneidensis MR-1 (3 genes); Shewanella piezotolerans WP3 (3 genes); Shewanella frigidimarina NCIMB 400 (3 genes); Shewanella putrefaciens CN-32 (3 genes); Shewanella loihica PV-4 (3 genes); Shewanella baltica OS155 (3 genes); Shewanella amazonensis SB2B (3 genes); Shewanella sp W3-18-1 (3 genes); Shewanella pealeana ATCC 700345 (3 genes); Shewanella sediminis HAW-EB3 (3 genes); Shewanella halifaxensis HAW-EB4 (3 genes)
Most common sites: TAAATTAGCGCTACTTATTTA, TAAATTAGGACTACTTATTTC, TAAATTAGCACTACTTATTAT, TAAATTAGCACTACTTTTTAC, TAAATTAGGGCTACTTATTTA, TAAATTAGCACTACTTTTTAT

Regulated gene orthologs, most conserved first:
- lldE (Predicted L-lactate dehydrogenase, Fe-S oxidoreductase subunit YkgE): 14 of 14 genomes (Shewmr4_2736, Shewmr7_2809, Shewana3_2906, SO_1520, swp_3635, Sfri_1852, Sputcn32_1270, Shew_3004, Sbal_1352, Sama_2441, Sputw3181_2836, Spea_2996, Ssed_3924, Shal_3085)
- lldF (Predicted L-lactate dehydrogenase, Iron-sulfur cluster-binding subunit YkgF): 14 of 14 genomes (Shewmr4_2737, Shewmr7_2810, Shewana3_2907, SO_1519, swp_3636, Sfri_1853, Sputcn32_1269, Shew_3005, Sbal_1351, Sama_2442, Sputw3181_2837, Spea_2997, Ssed_3923, Shal_3086)
- lldG (Predicted L-lactate dehydrogenase, hypothetical protein subunit SO1518): 14 of 14 genomes (Shewmr4_2738, Shewmr7_2811, Shewana3_2908, SO_1518, swp_3637, Sfri_1854, Sputcn32_1268, Shew_3006, Sbal_1350, Sama_2443, Sputw3181_2838, Spea_2998, Ssed_3922, Shal_3087)
